fhl1a (ZFIN:ZDB-GENE-040206-1)
GO-CAM causal activity model. Organism: Danio rerio.

Annotated activities:
- fhl1a acts causally upstream of or within cardiac atrium morphogenesis [PMID 23438903]
- fhl1a acts causally upstream of or within cardiac chamber morphogenesis [PMID 23438903]
- fhl1a acts causally upstream of or within cardiac ventricle morphogenesis [PMID 23438903]
- fhl1a acts causally upstream of or within locomotory behavior [PMID 25866181]
- fhl1a acts causally upstream of or within cardiac muscle tissue development [PMID 29735270]
- fhl1a acts causally upstream of or within skeletal muscle tissue development [PMID 29735270]
Other statements:
- fhl1a (located in Z disc) [PMID 29735270]